MNXR169435: reaction in the MetaNetX namespace

Reaction: reduced [NADPH--hemoprotein reductase] (MNXM1090405) + tetradecanoate (MNXM314) + O2 (MNXM735438) = oxidized [NADPH--hemoprotein reductase] (MNXM1090406) + 13-hydroxytetradecanoate (MNXM163120) + H2O (WATER)
Not balanced or not checked.
Compounds:
- reduced [NADPH--hemoprotein reductase] (MNXM1090405; rheaG:11964)
- tetradecanoate (MNXM314; chebi:30807), C14H27O2, charge -1, SMILES CCCCCCCCCCCCCC(=O)[O-]
- O2 (MNXM735438; chebi:15379), O2, charge 0, SMILES O=O
- oxidized [NADPH--hemoprotein reductase] (MNXM1090406; rheaG:11965)
- 13-hydroxytetradecanoate (MNXM163120; chebi:132031), C14H27O3, charge -1, SMILES CC(O)CCCCCCCCCCCC(=O)[O-]
- H2O (WATER; mnx:WATER), H2O, charge 0, SMILES [H]O[H]

The same reaction in each source database:
- Rhea 50096: tetradecanoate + reduced [NADPH--hemoprotein reductase] + O2 = 13-hydroxytetradecanoate + oxidized [NADPH--hemoprotein reductase] + H2O + H(+)
